Pathway: protoporphyrin-IX biosynthesis
Organism: Clostridium botulinum (strain Langeland / NCTC 10281 / Type F)

Class: Porphyrin-containing compound metabolism

Sub-pathway: coproporphyrinogen-III from 5-aminolevulinate
Step 2 of 4: Porphobilinogen deaminase, gene hemC (CLI_1007), UniProt A7GBW3, EC 2.5.1.61
  4 porphobilinogen + H2O = hydroxymethylbilane + 4 NH4(+) [RHEA:13185]
  Cofactors: dipyrromethane
  Function: Tetrapolymerization of the monopyrrole PBG into the hydroxymethylbilane pre-uroporphyrinogen in several discrete steps.
  Evidence for the pathway: by sequence model
